# Core mediator complex
Organism: Saccharomyces cerevisiae S288C
Complex Portal accession: CPX-3226

Plays an essential role in gene expression regulation by acting as a bridge between DNA-binding transcription factors and the RNA polymerase II (RNAPII) transcription machinery, serving as a central scaffold within the pre-initiation complex. The Mediator complex is also targeted by sequence-specific, DNA-binding transcription factors and appears to regulate RNAPII at both the initiation and elongation stages of transcription. The Mediator complex, having a compact conformation in its free form, is recruited to promoters by direct interactions with regulatory proteins and unfolds to an extended conformation and partially surrounds RNAPII specifically interacting with the unphosphorylated form of its C-terminal domain. The Mediator complex dissociates from the RNA polymerase II holoenzyme and stays at the promoter when transcriptional elongation begins. Reversibly associates with the CKM complex (CPX-1853). Mediator lacking the CKM complex has a stimulatory effect on basal transcription. In contrast, Mediator containing the sub-complex represses basal transcription.

Properties: Molecular weight = >1 MDa. Organized into three sub-modules, termed Head, Middle and Tail which form self-contained segments of the Mediator structure connected by relatively small interfaces. The Mediator head module contains MED6, MED8, MED11, SRB4/MED17, SRB5/MED18, SRB2/MED20 and SRB6/MED22, the middle module contains MED1, MED4,MED7, CSE2/MED9, NUT2/MED10, ROX3/MED19, SRB7/MED21 and SOH1/MED31, and the tail module contains MED2, PGD1/MED3, NUT1/MED5, RGR1/MED14, GAL11/MED15 and SIN4/MED16. Interaction with RNAPII requires large conformational rearrangements made possible by changes at the module interfaces.

Gene Ontology: positive regulation of transcription elongation from RNA polymerase II promoter (GO:0032968); core mediator complex (GO:0070847); RNA polymerase II transcriptional preinitiation complex assembly (GO:0051123); transcription coactivator activity (GO:0003713); positive regulation of transcription initiation from RNA polymerase II promoter (GO:0060261); nucleus (GO:0005634)

Components:
RGR1 (Mediator of RNA polymerase II transcription subunit 14, UniProt P19263)
GAL11 (Mediator of RNA polymerase II transcription subunit 15, UniProt P19659)
ROX3 (Mediator of RNA polymerase II transcription subunit 19, UniProt P25046)
SIN4 (Mediator of RNA polymerase II transcription subunit 16, UniProt P32259)
SRB4 (Mediator of RNA polymerase II transcription subunit 17, UniProt P32569)
SRB6 (Mediator of RNA polymerase II transcription subunit 22, UniProt P32570)
SRB5 (Mediator of RNA polymerase II transcription subunit 18, UniProt P32585)
CSE2 (Mediator of RNA polymerase II transcription subunit 9, UniProt P33308)
SRB2 (Mediator of RNA polymerase II transcription subunit 20, UniProt P34162)
MED8 (Mediator of RNA polymerase II transcription subunit 8, UniProt P38304)
SOH1 (Mediator of RNA polymerase II transcription subunit 31, UniProt P38633)
MED6 (Mediator of RNA polymerase II transcription subunit 6, UniProt P38782)
PGD1 (Mediator of RNA polymerase II transcription subunit 3, UniProt P40356)
SRB7 (Mediator of RNA polymerase II transcription subunit 21, UniProt P47822)
NUT1 (Mediator of RNA polymerase II transcription subunit 5, UniProt P53114)
NUT2 (Mediator of RNA polymerase II transcription subunit 10, UniProt Q06213)
MED7 (Mediator of RNA polymerase II transcription subunit 7, UniProt Q08278)
MED2 (Mediator of RNA polymerase II transcription subunit 2, UniProt Q12124)
MED1 (Mediator of RNA polymerase II transcription subunit 1, UniProt Q12321)
MED4 (Mediator of RNA polymerase II transcription subunit 4, UniProt Q12343)
MED11 (Mediator of RNA polymerase II transcription subunit 11, UniProt Q99278)

PDB structures: 1YKE, 1ykh, 3FBI, 3FBN, 2hzm, 2hzs, 3j1o, 3rj1, 4gwp
EMDB maps: 2634, 5407
Evidence: physical interaction evidence used in manual assertion (ECO:0000353); intact:EBI-9694458
References: PMID 35725906, PMID 24550107